ARHGAP11A (Homo sapiens): relations recorded in Comparative Toxicogenomics Database
This database curates links between chemicals and genes. Its gene-to-gene pairs are inferred by rule, often only because both genes are linked to the same chemical, so the cited papers may not show a direct effect.

ARHGAP11A has its state changed by AQP7 [PMID 11972053, 32406909]; AQP9 [PMID 11972053, 19341753, 32406909]; AS3MT [PMID 28537708, 32406909]; CTSL [PMID 23968587, 32406909]; GSTO1 [PMID 16930657, 32406909]; PNP [PMID 12928150, 19248796, 32406909]; SLCO1B1 [PMID 16479312, 32406909].
ARHGAP11A is affected by (-)-epigallocatechin 3-gallate [PMID 22079256]; 2,2',4,4'-Tetrabromodiphenyl ether [PMID 19095052]; 2,3,7,8-tetrachlorodibenzodioxine [PMID 20106945, 21632981, 32109520, 33387578]; Copper [PMID 20971185]; Dasatinib [PMID 20579391]; FR900359 [PMID 37730182]; N(alpha)-methyl-L-tryptophan [PMID 31054353]; N-Nitrosopyrrolidine [PMID 32234424]; acrylamide [PMID 32763439]; aflatoxin M1 [PMID 30928695]; aldehyde [PMID 25014914]; aristolochic acid A [PMID 33212167]; arsenite(3-) [PMID 32406909]; azathioprine [PMID 22623647]; benzo[a]pyrene [PMID 21632981]; benzo[a]pyrene diol epoxide I [PMID 20382639]; bisphenol A [PMID 22576693, 25181051, 26063408, 29275510, 30816183, 32145629 and 1 more]; butanal [PMID 26079696]; caffeine [PMID 35688186]; calcitriol [PMID 21592394]; cisplatin [PMID 27392435]; cobalt dichloride [PMID 19376846]; copper(II) sulfate [PMID 19549813]; crotonaldehyde [PMID 20471460]; dioxygen [PMID 26516004].
ARHGAP11A is affected by doxorubicin [PMID 30031762]; folic acid [PMID 24657277]; formaldehyde [PMID 23649840]; leflunomide [PMID 28988120]; lucanthone [PMID 21148553]; methotrexate [PMID 24657277]; methyl methanesulfonate [PMID 23649840]; methylmercury chloride [PMID 28001369]; methylparaben [PMID 31745603]; paracetamol [PMID 22230336, 29067470, 33387578]; pentanal [PMID 26079696]; phenethyl isothiocyanate [PMID 26678675]; potassium chromate [PMID 22079256]; propanal [PMID 26079696]; quercetin [PMID 21632981]; silicon dioxide [PMID 23806026]; sodium arsenite [PMID 29301061]; sunitinib [PMID 31533062]; testosterone [PMID 21592394]; trichostatin A [PMID 28542535]; triclosan [PMID 30510588].
ARHGAP11A is in a complex with G3BP1.